OR52A5 (olfactory receptor, family 52, subfamily A, member 5)
Signalling relations curated in SPIKE. Organism: Homo sapiens.

- Member of: Olfactory receptors-F52 (family)